Pathway figure: Transcriptomic and metabolomic analyses of root responses in Indigofera stachyodes seedlings under drought stress: a medicinal plant native to karst mountainous regions
Paper: Transcriptomic and metabolomic analyses of root responses in Indigofera stachyodes seedlings under drought stress: a medicinal plant native to karst mountainous regions. Qingqing Ye, et al. Front Plant Sci. 2025;16(NA). PMC12259631, F9

Caption: The expression levels of DEGs and DEMs in the flavonoid biosynthetic pathway
